Thiamine diphosphate biosynthesis in Lactococcus lactis subsp. lactis (strain IL1403) (Streptococcus lactis)

Class: Cofactor biosynthesis

Member: Probable tRNA sulfurtransferase, gene thiI (LL0379), UniProt Q9CII1, EC 2.8.1.4
  [ThiI sulfur-carrier protein]-S-sulfanyl-L-cysteine + a uridine in tRNA + 2 reduced [2Fe-2S]-[ferredoxin] + ATP + H(+) = [ThiI sulfur-carrier protein]-L-cysteine + a 4-thiouridine in tRNA + 2 oxidized [2Fe-2S]-[ferredoxin] + AMP + diphosphate [RHEA:24176]
  [ThiS sulfur-carrier protein]-C-terminal Gly-Gly-AMP + S-sulfanyl-L-cysteinyl-[cysteine desulfurase] + AH2 = [ThiS sulfur-carrier protein]-C-terminal-Gly-aminoethanethioate + L-cysteinyl-[cysteine desulfurase] + A + AMP + 2 H(+) [RHEA:43340]
  Location: Cytoplasm
  Evidence for the pathway: by sequence model

Sub-pathway: 4-methyl-5-(2-phosphoethyl)-thiazole from 5-(2-hydroxyethyl)-4-methylthiazole
Step 1 of 1: Hydroxyethylthiazole kinase, gene thiM (LL1264), UniProt Q9CG46, EC 2.7.1.50
  5-(2-hydroxyethyl)-4-methylthiazole + ATP = 4-methyl-5-(2-phosphooxyethyl)-thiazole + ADP + H(+) [RHEA:24212]
  Cofactors: Mg(2+)
  Function: Catalyzes the phosphorylation of the hydroxyl group of 4-methyl-5-beta-hydroxyethylthiazole (THZ).
  Evidence for the pathway: by sequence model

Sub-pathway: thiamine phosphate from 4-amino-2-methyl-5-diphosphomethylpyrimidine and 4-methyl-5-(2-phosphoethyl)-thiazole
Step 1 of 1: Thiamine-phosphate synthase, gene thiE (LL1262), UniProt Q9CG48, EC 2.5.1.3
  2-[(2R,5Z)-2-carboxy-4-methylthiazol-5(2H)-ylidene]ethyl phosphate + 4-amino-2-methyl-5-(diphosphooxymethyl)pyrimidine + 2 H(+) = thiamine phosphate + CO2 + diphosphate [RHEA:47844]
  2-(2-carboxy-4-methylthiazol-5-yl)ethyl phosphate + 4-amino-2-methyl-5-(diphosphooxymethyl)pyrimidine + 2 H(+) = thiamine phosphate + CO2 + diphosphate [RHEA:47848]
  4-methyl-5-(2-phosphooxyethyl)-thiazole + 4-amino-2-methyl-5-(diphosphooxymethyl)pyrimidine + H(+) = thiamine phosphate + diphosphate [RHEA:22328]
  Cofactors: Mg(2+)
  Evidence for the pathway: by sequence model
